Class: enzyme

Ligands:
KH064 (inhibitor, inhibition; pIC50 7.5; human; PMID 12616631)
compound 12e [PMID: 18605714] (inhibitor, inhibition; pIC50 7.4; human; PMID 18605714)
manoalide (inhibitor, inhibition; pIC50 5.4; human; PMID 9677277)
varespladib (inhibitor, inhibition; pIC50 8.1; human; PMID 8978844)
varespladib (inhibitor, inhibition; pIC50 8.1; human; PMID 8978844, 10027849)

Target: sPLA2-2A
Family: Hydrolases & Lipases; Phospholipase A2
Genes: human PLA2G2A; mouse Pla2g2a; rat Pla2g2a